EIF4E2
Organism: Homo sapiens

Complexes listed under this subunit:
- EIF4E2, TARS1 [PDB; PDB:5xln]
- EIF4E2/GIGYF1 complex: EIF4E2 x4, GIGYF1 x4 [PDB, SIGNOR, hu.MAP2, hu.MAP3; PDB:5nvk]